Data on one enzyme class from the literature (BRENDA)
Reaction: dTDP-4-dehydro-2,6-dideoxy-alpha-D-glucose + NADP+ = dTDP-3,4-didehydro-2,6-dideoxy-alpha-D-glucose + NADPH + H+
Natural substrates and products in Actinomadura kijaniata: dTDP-3,4-didehydro-2,6-dideoxy-alpha-D-glucose + NADPH + H+ -> dTDP-4-dehydro-2,6-dideoxy-alpha-D-glucose + NADP+ (the enzyme is involved in the biosynthesis of dTDP-L-digitoxose) [Kubiak 2011]
Substrates and products in Actinomadura kijaniata: dTDP-3,4-didehydro-2,6-dideoxy-alpha-D-glucose + NADPH + H+ -> dTDP-4-dehydro-2,6-dideoxy-alpha-D-glucose + NADP+ (dTDP-3,4-didehydro-2,6-dideoxy-alpha-D-glucose =(2R,6S)-6-hydroxy-2-methyldihydro-2H-pyran-3,4-dione; product: dTDP-4-dehydro-2,6-dideoxy-alpha-D-glucose = dTDP-2,6-dideoxy-alpha-D-threo-hexopyranos-4-ulose) [Kubiak 2011]; dTDP-3-dehydro-6-deoxy-alpha D-galactose + NADPH + H+ -> dTDP-fucose + NADP+ [Kubiak 2011]; dTDP-3-dehydro-6-deoxy-alpha-D-glucose + NADPH + H+ -> dTDP-quinovose + NADP+ [Kubiak 2011]; to functioning on its natural substrate, KijD10 can also turn over sugars that contain hydroxyl groups at the C-2 and C-4 positions. It does not discriminate with respect to the orientation of the hydroxyl group at C-4 [Kubiak 2011]
KM in Actinomadura kijaniata: kinetic data are determined for mutant enzymes and wild-type enzyme [Kubiak 2011]
kcat in Actinomadura kijaniata: kinetic data are determined for mutant enzymes and wild-type enzyme [Kubiak 2011]
kcat/KM in Actinomadura kijaniata: kinetic data are determined for mutant enzymes and wild-type enzyme [Kubiak 2011]
Function in Actinomadura kijaniata: physiological function (the enzyme is involved in the biosynthesis of dTDP-L-digitoxose) [Kubiak 2011]
Variants in Actinomadura kijaniata: K102A (mutant protein is completely inactive) [Kubiak 2011]; K102E (mutant enzyme retains some activity, but its catalytic efficiency is reduced by more than 4 orders of magnitude from that for the wild-type enzyme) [Kubiak 2011]; K102M (mutant protein is completely inactive) [Kubiak 2011]; K102Q (mutant protein is completely inactive) [Kubiak 2011]
pH optimum in Actinomadura kijaniata: 7.5 (assay at) [Kubiak 2011]
Temperature optimum in Actinomadura kijaniata: 30 °C (assay at) [Kubiak 2011]
Crystal structure in Actinomadura kijaniata: hanging drop method of vapor diffusion, binary and ternary complexes of KijD10 with NADP+ and dTDP-benzene, 2.0 A resolution or better [Kubiak 2011]
Cloning in Actinomadura kijaniata: expression in Escherichia coli [Kubiak 2011]
Natural substrates and products in Saccharopolyspora spinosa: TDP-3,4-didehydro-2,6-dideoxy-alpha-D-glucose + NADPH + H+ -> TDP-4-dehydro-2,6-dideoxy-alpha-D-glucose + NADP+ [Hong 2008]
Cofactors in Saccharopolyspora spinosa: NADH (NADPH is preferred over NADH) [Hong 2008]; NADPH (preferred over NADH) [Hong 2008]
Function in Saccharopolyspora spinosa: physiological function (enzyme is involved in insecticide spinosyn synthesis. It acts sequentially with 2,3-dehydratase SpnO to catalyze C-2 deoxygenation of TDP-4-dehydro-6-deoxy-D-glucose to form the SpnQ substrate, TDP-4-dehydro-2,6-dideoxy-D-glucose) [Hong 2008]
Subunits in Saccharopolyspora spinosa: monomer (1 * 38000, SDS-PAGE, 1 * 37732, calculated, His-tagged recombinant protein) [Hong 2008]
Molecular weight in Saccharopolyspora spinosa: 37732 Da (1 * 38000, SDS-PAGE, 1 * 37732, calculated, His-tagged recombinant protein) [Hong 2008]; 38000 Da (gel filtration) [Hong 2008]
Expression in Streptomyces antibioticus: expression of the genes required for the biosynthesis of dTDP-L-olivose and dTDP-L-oleandrose in Streptomyces albus and incubation with the erythromycin aglycon erythronolide B gives rise to L-3-O-olivosyl- and L-3-O-oleandrosyl-erythronolide B [Aguirrezabalaga 2000]
Subunits in Streptomyces antibioticus: x * 35834, calculated [Aguirrezabalaga 2000]
Molecular weight in Streptomyces antibioticus: 35834 Da (x * 35834, calculated) [Aguirrezabalaga 2000]
Cloning in Streptomyces antibioticus: expression in Streptomyces albus [Aguirrezabalaga 2000]
Substrates and products in Streptomyces venezuelae: TDP-3,4-didehydro-2,6-dideoxy-alpha-D-glucose + NADPH + H+ -> TDP-4-dehydro-2,6-dideoxy-alpha-D-glucose + NADP+ [Wang 2002]

Enzyme: EC 1.1.1.384: dTDP-3,4-didehydro-2,6-dideoxy-alpha-D-glucose 3-reductase.
Class: Oxidoreductases > Acting on the CH-OH group of donors > With NAD+ or NADP+ as acceptor
Synonyms: DTDP-3,4-diketo-2,6-dideoxyglucose 3-ketoreductase, dTDP-4-dehydro-2,6-dideoxy-alpha-D-glucose 3-oxidoreductase, dTDP-4-keto-2,6-dideoxy-D-glucose 3-oxidoreductase, jadP, KijD10, NDP-hexose 3-ketoreductase, OleW, SpnN
BRENDA pathways: dTDPLrhamnose biosynthesis
KEGG pathways: Biosynthesis of secondary metabolites; Polyketide sugar unit biosynthesis
MetaCyc pathways: dTDP-alpha-D-forosamine biosynthesis; dTDP-alpha-D-olivose, dTDP-alpha-D-oliose and dTDP-alpha-D-mycarose biosynthesis; dTDP-beta-L-digitoxose biosynthesis; dTDP-beta-L-olivose biosynthesis
Protein in Actinomadura kijaniata: KijD10 (B3TMR8) [Kubiak 2011]
Names used in Actinomadura kijaniata: KijD10 [Kubiak 2011]
Protein in Saccharopolyspora spinosa: spnN (Q9ALN5) [Hong 2008]
Names used in Saccharopolyspora spinosa: SpnN [Hong 2008]
Protein in Streptomyces antibioticus: oleW (Q9RR32) [Aguirrezabalaga 2000]
Names used in Streptomyces antibioticus: DTDP-3,4-diketo-2,6-dideoxyglucose 3-ketoreductase [Aguirrezabalaga 2000]; OleW [Aguirrezabalaga 2000]
Protein in Streptomyces venezuelae: jadP (Q939Q8) [Wang 2002]
Names used in Streptomyces venezuelae: jadP [Wang 2002]; NDP-hexose 3-ketoreductase [Wang 2002]

References:
[Kubiak 2011] Kubiak, R.L.; Holden, H.M. Combined structural and functional investigation of a C-3''-ketoreductase involved in the biosynthesis of dTDP-L-digitoxose (2011), Biochemistry, 50, 5905-5917.
[Aguirrezabalaga 2000] Aguirrezabalaga, I.; Olano, C.; Allende, N.; Rodriguez, L.; Brana, A.; Mendez, C.; Salas, J. Identification and expression of genes involved in biosynthesis of L-oleandrose and its intermediate L-olivose in the oleandomycin producer Streptomyces antibioticus (2000), Antimicrob. Agents Chemother., 44, 1266-1275.
[Hong 2008] Hong, L.; Zhao, Z.; Melancon III, C.; Zhang, H.; Liu, H. In vitro characterization of the enzymes involved in TDP-D-forosamine biosynthesis in the spinosyn pathway of Saccharopolyspora spinosa (2008), J. Am. Chem. Soc., 130, 4954-4967.
[Wang 2002] Wang, L.; White, R.; Vining, L. Biosynthesis of the dideoxysugar component of jadomycin B: Genes in the jad cluster of Streptomyces venezuelae ISP5230 for L-digitoxose assembly and transfer to the angucycline aglycone (2002), Microbiology, 148, 1091-1103.